TCIRG1 (T-cell, immune regulator 1, ATPase, H+ transporting, lysosomal V0 subunit A3)
Signalling relations curated in SPIKE. Organism: Homo sapiens.

- Upstream: MYC inhibits (-) TCIRG1 by transcription regulation. MYC putative target genes [Zeller 2006, PMID 17093053]